(+)-7-epi-12-hydroxy-12-oxojasmonoyl-L-phenylalanine (cpd35514) in ModelSEED biochemistry

formula C21H23NO6, charge -2, mass 385.416; SMILES O=C([O-])C/C=C\C[C@@H]1C(=O)CC[C@@H]1CC(=O)N[C@@H](Cc1ccccc1)C(=O)[O-]; InChIKey SOQZLZUNCQKWIW-JTWDDWRCSA-L

Synonyms: (+)-7-iso-12-hydroxy-12-oxojasmonoyl-L-phenylalanine; (+)-7-iso-12COOH-JA-Phe

MetaCyc CPD-19820

Formed in:
- O2 + Reduced flavin + (+)-7-epi-12-oxojasmonoyl-L-phenylalanine <=> H2O + 2 H+ + Flavin + (+)-7-epi-12-hydroxy-12-oxojasmonoyl-L-phenylalanine (rxn46373)
- 2 O2 + 2 Reduced flavin + (+)-7-epi-12-hydroxyjasmonoyl-L-phenylalanine <=> 3 H2O + 3 H+ + 2 Flavin + (+)-7-epi-12-hydroxy-12-oxojasmonoyl-L-phenylalanine (rxn47765, EC 1.14.14.49)